Organism: Homo sapiens

Regulation collected from pathway and interaction resources:
1. LIPH (Lipase member H) activates [this gene product] [CellTalkDB, EMBRACE, Fantom5, HPMR, Ramilowski2015, SIGNOR, Wang, connectomeDB2020, iTALK; PMID 9525886, 16192275]
2. LPA (Apolipoprotein(a)) activates [this gene product] [CellTalkDB, Cui2007, Wang; PMID 25849892]
3. Signalling regulators without a cited paper, each acts on [this gene product]: ADGRE5 [CellPhoneDB]
4. Signalling regulators without a cited paper, each activates [this gene product]: CXCL8 [Wang]
5. SNAI2 (Zinc finger protein SNAI2) represses transcription of [this gene product] [TRRUST, DoRothEA confidence D; PMID 17671192]
6. 5497152 acts on [this gene product] [Guide2Pharma; PMID 10727522, 15177455]
7. 11132720 acts on [this gene product] [Guide2Pharma; PMID 19366702]
8. Binding partners, no direction known: CFTR [Lit-BM-17, SPIKE; PMID 16203867, 17145710]; NHERF2 [HPRD, SPIKE, Wang; PMID 16203867, 17145710]

Intercellular roles and location: adhesion, cell adhesion, cell surface, cell surface ligand, extracellular, intracellular, plasma membrane, plasma membrane transmembrane, receptor, transmembrane

Target: LPAR2
Identifier: Q9HBW0
Protein name: Lysophosphatidic acid receptor 2